TMEM186 (Homo sapiens): relations recorded in Comparative Toxicogenomics Database

TMEM186 is affected by Lactic Acid [PMID 30851411]; Resveratrol [PMID 23557933]; Vitamin E [PMID 19244175]; aflatoxin B1 [PMID 27153756]; atrazine [PMID 22378314, 31315571]; cadmium atom [PMID 35301059]; cobalt dichloride [PMID 19376846]; copper(II) sulfate [PMID 19549813]; potassium chromate [PMID 22714537]; sunitinib [PMID 31533062]; urethane [PMID 28818685].